Ortholog: umbelliferone 6-dimethylallyltransferase
KEGG ortholog K21588
Symbol: PT
EC: 2.5.1.139

## Reactions catalysed
* Umbelliferone + Dimethylallyl diphosphate <=> Demethylsuberosin + Diphosphate (R08996)
* Umbelliferone + Dimethylallyl diphosphate <=> Osthenol + Diphosphate (R09000)

## Pathways
* Biosynthesis of various plant secondary metabolites (map00999)
* Biosynthesis of secondary metabolites (map01110)

## Functional classification
* Enzymes > 2. Transferases > 2.5  Transferring alkyl or aryl groups, other than methyl groups > 2.5.1  Transferring alkyl or aryl groups, other than methyl groups (only sub-subclass identified to date) > 2.5.1.139  umbelliferone 6-dimethylallyltransferase

## References
* Karamat F et al. A coumarin-specific prenyltransferase catalyzes the crucial biosynthetic reaction for furanocoumarin formation in parsley. Plant J 77:627-38 (2014) doi:10.1111/tpj.12409
